Golga3 (MGI:MGI:96958)
GO-CAM causal activity model. Organism: Mus musculus.

Annotated activities:
- Golga3 has protein binding; input Tsnax [physical interaction: PMID 12036294]
Other statements:
- Golga3 (located in Golgi membrane) [direct assay: PMID 11042173]
- Golga3 (located in endoplasmic reticulum-Golgi intermediate compartment) [direct assay: PMID 12036294]